Organism: Bos taurus (Bovine)

Sub-pathway: acetate from ethanol
Step 2 of 2: Aldehyde dehydrogenase family 1 member B1, mitochondrial, gene ALDH1B1, UniProt P52476, EC 1.2.1.28, 1.2.1.3, 1.2.1.36, 1.7.1.-
  an aldehyde + NAD(+) + H2O => a carboxylate + NADH + 2 H(+) [RHEA:16185]
  acetaldehyde + NAD(+) + H2O => acetate + NADH + 2 H(+) [RHEA:25294]
  propanal + NAD(+) + H2O => propanoate + NADH + 2 H(+) [RHEA:67256]
  hexanal + NAD(+) + H2O => hexanoate + NADH + 2 H(+) [RHEA:67276]
  nonanal + NAD(+) + H2O => nonanoate + NADH + 2 H(+) [RHEA:69759]
  benzaldehyde + NAD(+) + H2O => benzoate + NADH + 2 H(+) [RHEA:11840]
  (E)-4-hydroxynon-2-enal + NAD(+) + H2O => (E)-4-hydroxynon-2-enoate + NADH + 2 H(+) [RHEA:67248]
  malonaldehyde + NAD(+) + H2O => 3-oxopropanoate + NADH + 2 H(+) [RHEA:67252]
  all-trans-retinal + NAD(+) + H2O = all-trans-retinoate + NADH + 2 H(+) [RHEA:42080]
  nitroglycerin + NADH => 1,2-dinitroglycerol + nitrite + NAD(+) [RHEA:80159]
  nitroglycerin + NADH => 1,3-dinitroglycerol + nitrite + NAD(+) [RHEA:80155]
  Location: Mitochondrion matrix
  Function: Broad specificity, mitochondrial aldehyde dehydrogenase that could play a role in the detoxification of alcohol-derived acetaldehyde and other aldehydes. Shows an absolute preference for NAD(+) as no activity is detected with NADP(+). Has a high affinity and catalytic efficiency toward aliphatic medium-chain saturated aldehydes relative to short-chain and aromatic aldehydes in vitro. Also capable of metabolizing products of lipid peroxidation, namely 4-hydroxynon-2-enal(4-HNE) and malonaldehyde (MDA) but with lower catalytic efficiency. In vitro, it can also display a nitroglycerin reductase activity. Has also an esterase activity in vitro, but this may be not physiologically relevant in vivo.
  Evidence for the pathway: by similarity
Step 2 of 2: Aldehyde dehydrogenase, mitochondrial, gene ALDH2, UniProt P20000, EC 1.2.1.19, 1.2.1.24, 1.2.1.3, 1.2.1.36, 1.2.1.46, 1.7.1.-
  an aldehyde + NAD(+) + H2O => a carboxylate + NADH + 2 H(+) [RHEA:16185] PMID:1449496
  acetaldehyde + NAD(+) + H2O => acetate + NADH + 2 H(+) [RHEA:25294] PMID:1449496
  3,4-dihydroxyphenylacetaldehyde + NAD(+) + H2O => 3,4-dihydroxyphenylacetate + NADH + 2 H(+) [RHEA:69080]
  4-aminobutanal + NAD(+) + H2O => 4-aminobutanoate + NADH + 2 H(+) [RHEA:19105] PMID:1449496
  formaldehyde + NAD(+) + H2O => formate + NADH + 2 H(+) [RHEA:16425]
  propanal + NAD(+) + H2O => propanoate + NADH + 2 H(+) [RHEA:67256] PMID:1449496
  succinate semialdehyde + NAD(+) + H2O => succinate + NADH + 2 H(+) [RHEA:13217] PMID:1449496
  acrolein + NAD(+) + H2O => acrylate + NADH + 2 H(+) [RHEA:69084]
  (E)-4-hydroxynon-2-enal + NAD(+) + H2O => (E)-4-hydroxynon-2-enoate + NADH + 2 H(+) [RHEA:67248]
  all-trans-retinal + NAD(+) + H2O => all-trans-retinoate + NADH + 2 H(+) [RHEA:42080]
  malonaldehyde + NAD(+) + H2O => 3-oxopropanoate + NADH + 2 H(+) [RHEA:67252]
  (2E)-but-2-enal + NAD(+) + H2O => (2E)-2-butenoate + NADH + 2 H(+) [RHEA:87183]
  nitroglycerin + NADH => 1,2-dinitroglycerol + nitrite + NAD(+) [RHEA:80159]
  nitroglycerin + NADH => 1,3-dinitroglycerol + nitrite + NAD(+) [RHEA:80155]
  Regulation: Inhibited by disulfiram (PubMed:1449496). Inhibited by gamma-aminobutyrate (GABA) (PubMed:1449496). Activated by spermidine and spermine (PubMed:1449496). Activated by Mg(2+) and Mn(2+) and inhibited by Zn(2+) (PubMed:1449496).
  Location: Mitochondrion
  Evidence for the pathway: curator inference (PMID:1449496)
Step 2 of 2: Aldehyde dehydrogenase family 3 member B1, gene ALDH3B1, UniProt Q1JPA0, EC 1.2.1.28, 1.2.1.5, 1.2.1.7, 1.2.1.48
  an aldehyde + NAD(+) + H2O => a carboxylate + NADH + 2 H(+) [RHEA:16185]
  a long-chain fatty aldehyde + NAD(+) + H2O => a long-chain fatty acid + NADH + 2 H(+) [RHEA:10652]
  a medium-chain fatty aldehyde + NAD(+) + H2O => a medium-chain fatty acid + NADH + 2 H(+) [RHEA:69763]
  octanal + NAD(+) + H2O => octanoate + NADH + 2 H(+) [RHEA:44100]
  nonanal + NAD(+) + H2O => nonanoate + NADH + 2 H(+) [RHEA:69759]
  hexadecanal + NAD(+) + H2O => hexadecanoate + NADH + 2 H(+) [RHEA:33739]
  (2E)-octenal + NAD(+) + H2O => (2E)-octenoate + NADH + 2 H(+) [RHEA:59920]
  (E)-non-2-enal + NAD(+) + H2O => (E)-non-2-enoate + NADH + 2 H(+) [RHEA:69767]
  (E)-4-hydroxynon-2-enal + NAD(+) + H2O => (E)-4-hydroxynon-2-enoate + NADH + 2 H(+) [RHEA:67248]
  (2E)-hexadecenal + NAD(+) + H2O => (E)-hexadec-2-enoate + NADH + 2 H(+) [RHEA:36135]
  benzaldehyde + NAD(+) + H2O => benzoate + NADH + 2 H(+) [RHEA:11840]
  an aldehyde + NADP(+) + H2O => a carboxylate + NADPH + 2 H(+) [RHEA:11888]
  a medium-chain fatty aldehyde + NADP(+) + H2O => a medium-chain fatty acid + NADPH + 2 H(+) [RHEA:80815]
  hexanal + NADP(+) + H2O => hexanoate + NADPH + 2 H(+) [RHEA:59908]
  octanal + NADP(+) + H2O => octanoate + NADPH + 2 H(+) [RHEA:59904]
  nonanal + NADP(+) + H2O => nonanoate + NADPH + 2 H(+) [RHEA:80819]
  (2E)-octenal + NADP(+) + H2O => (2E)-octenoate + NADPH + 2 H(+) [RHEA:59916]
  (E)-non-2-enal + NADP(+) + H2O => (E)-non-2-enoate + NADPH + 2 H(+) [RHEA:60692]
  (E)-4-hydroxynon-2-enal + NADP(+) + H2O => (E)-4-hydroxynon-2-enoate + NADPH + 2 H(+) [RHEA:59912]
  benzaldehyde + NADP(+) + H2O => benzoate + NADPH + 2 H(+) [RHEA:21660]
  Location: Cell membrane; Lipid-anchor

Pathway: ethanol degradation (alcohol metabolism) in Bos taurus (Bovine).
